5-(N,N-dimethylaminomethyl)-3-(4-nitrophenyl)-4,5-dihydroisoxazole
Homo sapiens, Comparative Toxicogenomics Database, MeSH C569675

5-(N,N-dimethylaminomethyl)-3-(4-nitrophenyl)-4,5-dihydroisoxazole results in decreased activity of protein:
- DNMT1 (PMID 21958292)

Effects on cell and tissue processes:
- 5-(N,N-dimethylaminomethyl)-3-(4-nitrophenyl)-4,5-dihydroisoxazole results in decreased cell population proliferation, in HCT116 Cells (PMID 21958292)
